A lipid-related gene of Rattus norvegicus (LIPID MAPS Proteome Database).

EC Number: 2.3.1.199
KEGG pathways: Fatty acid biosynthesis, elongation, endoplasmic reticulum; Fatty acid elongation
Reactome pathways: Circadian Clock; Fatty acid, triacylglycerol, and ketone body metabolism; Fatty Acyl-CoA Biosynthesis; Metabolism; Metabolism of lipids and lipoproteins; REV-ERBA represses gene expression; Synthesis of very long-chain fatty acyl-CoAs; Triglyceride Biosynthesis
GO function: transferase activity (IEA)
GO process: fatty acid elongation, monounsaturated fatty acid (IEA); fatty acid elongation, polyunsaturated fatty acid (IEA); fatty acid elongation, saturated fatty acid (IEA); very long-chain fatty acid biosynthetic process (IEA)
GO component: endoplasmic reticulum (IEA); integral component of membrane (IEA)
Domains: ELO family

Name of this entry: Elovl3, ELOVL fatty acid elongase 3 (Rattus norvegicus).